CXCL10 (chemokine (C-X-C motif) ligand 10)
Signalling relations curated in SPIKE. Organism: Homo sapiens.

- Upstream: IRF3 activates (+) CXCL10 by transcription regulation. Extracted automatically from Kegg XML filespath:hsa04620 [Doyle 2002, PMID 12354379]
- Upstream: STAT1 regulates (effect not stated) CXCL10 by indirect. Extracted automatically from Kegg XML filespath:hsa04620
- Upstream: NFkB activates (+) CXCL10 by transcription regulation [Baker 2003, PMID 12697414] [Majumder 1998, PMID 9788276] [Borgland 2000, PMID 10756005]
- Downstream: CXCL10 activates (+) CXCR3 by physical interaction [Tensen 1999, PMID 10233762] [Campanella 2003, PMID 12571234]
- Interacts with: CXCR3 (IP) [PMID 16189514]; DPP8 [PMID 18275857]; DPP4 [PMID 18275857]